RHEA:89011: (E)-dodecyltyrazolone = (Z)-dodecyltyrazolone

Left side:
- (E)-dodecyltyrazolone: CHEBI:747672; formula C23H33NO3, charge 0
Right side:
- (Z)-dodecyltyrazolone: CHEBI:747673; formula C23H33NO3, charge 0
Status: approved, chemically balanced.
Comment: This reaction can occur spontaneously.
Specific form of: an (E)-alkyltyrazolone = an (Z)-alkyltyrazolone (RHEA:88375)

Literature: PMID:37328106, PMID:34099916
